Pathway figure: Probing the complexities of astrocyte calcium signaling
Paper: Probing the complexities of astrocyte calcium signaling. Eiji Shigetomi, et al. Trends Cell Biol. ;26(4):300-312. PMC4946798, F2
Automatic matches of the figure's words to Homo sapiens gene names (unchecked): SAMD9L, TRPM2, MCU

Caption: The cartoon shows various sources and sinks for Ca2+ in cells. In going forward, these need to be considered carefully in studies of astrocytes. Changes in cytosolic Ca2+ are dynamically regulated through interplay between Ca2+ channels, pumps and transporters. A variety of Ca2+ channels exist which are expressed on both the plasma membrane and the membrane of organelles. Voltage-gated Ca2+ channels are highly selective plasma membrane proteins that mediate Ca2+ signals in excitable cells in response to membrane depolarization. A number of neurotransmitters mediate Ca2+ signals through less-selective ligand-gated ion channels. These include cell surface P2X receptors activated by ATP and the NMDA class of ionotropic receptors for glutamate (NMDAR). Nicotinic acetylcholine (AChR) and 5-HT3 (5HT3R) receptors are Ca2+-permeable members of the cys-loop family of ligand-gated ion channels activated by acetylcholine and 5-HT, respectively. TRP channels constitute a large family of widely expressed ion channels. They are divided into 6 families in mammals. Their Ca2+ selectivity varies widely and they are activated by a number of intracellular and extracellular cues including heat (e.g. TRPV1), cold (e.g. TRPM8), pungent chemicals (TRPA) and Ca2+ itself (TRPP2). TRPC channels are activated upon receptor-mediated signaling downstream of phospholipase C signaling via diacylglycerol in some cases. Orai channels are highly Ca2+-selective channels activated by the ER Ca2+ sensor STIM upon depletion of ER Ca2+ stores. Plasma membrane Ca2+ ATPase (PMCA) pumps and sodium-calcium exchangers (NCX) transport Ca2+ out of the cytosol. IP3 receptors are intracellular Ca2+-permeable channels localized predominately to the ER where they mediate Ca2+ signals in response to IP3 produced upon phospholipase C activation, which occurs downstream of GPCR activation. Receptor stimulation also elevates levels of, cyclic ADP-ribose (cADPR) which activates the related ryanodine receptors (RyR). The ER Ca2+ stores are filled by sarco-endoplasmic reticulum Ca2+ ATPases (SERCA The Golgi complex (not shown) also acts as a dynamic Ca2+ store housing IP3 and ryanodine receptors for Ca2+ release and secretory pathway ATPases (together with SERCA) for filling. In addition to the ER, a number of acidic organelles which include lysosomes also serve as Ca2+ stores. These acidic Ca2+ stores express two-pore channels (TPCs), activated by the intracellular messenger NAADP, and TRPM2 activated by ADP-ribose (which additionally activates plasma membrane TRPM2). TRP mucolipins (TRPML) and P2X4 receptors are also expressed on lysosomes. Ca2+ is also dynamically regulated by mitochondria. Ca2+ is rapidly taken up by the mitochondrial uniporter (MCU) which is a Ca2+-permeable channel localized to the inner mitochondrial membrane. Ca2+ is slowly released back into the cytosol by the actions of a mitochondrially targeted sodium-calcium changer (NCLX). The Ca2+ concentrations for the intracellular compartments were taken from published work [-].
